SLC7A5 (solute carrier family 7 member 5)
Homo sapiens, CollecTRI2

Regulator class: other regulator or complex
Content: signed links from curated resources and from text mining of abstracts (ExTRI2); counts in brackets are statements of an increase or a decrease

Repressed targets (1):
- DDIT3 (DNA damage inducible transcript 3): GOA
